Slc27a6 (MGI:MGI:3036230)
Organism: Mus musculus
Type: Gene Ontology causal activity model

Annotated activities:
- Slc27a6 has long-chain fatty acid-CoA ligase activity [author statement supported by traceable reference: PMID 15464426]
- Slc27a6 acts causally upstream of or within long-chain fatty acid metabolic process [author statement supported by traceable reference: PMID 15464426]
- Slc27a6 has very long-chain fatty acid-CoA ligase activity [direct assay: PMID 18258213]
Other statements:
- Slc27a6 (located in endoplasmic reticulum) [author statement supported by traceable reference: PMID 15464426]